# CTSD
Type: protein
Organism: Homo sapiens
Identifier: P07339
Protein name: Cathepsin D

Targets:
1. CTSD up-regulates the activity of APP by cleavage at Phe634, Thr663, Thr658, Phe635, Phe709, Leu649, Ala657. PMID 8943232, PMID 10605825
2. CTSD destabilizes APP by cleavage at Leu664, Gln711, Asp572, Asp638, Glu637, Met666, Phe619, Glu612, Phe708, Ala617, Asp683, Glu618. PMID 8943232
3. CTSD destabilizes BGLAP by cleavage at Ala92. PMID 9076588